(+)-endo-beta-bergamotene synthase [(2Z,6Z)-farnesyl diphosphate cyclizing]
Rhea reaction RHEA:30467

Enzyme classification: EC 4.2.3.53, (+)-endo-beta-bergamotene synthase [(2Z,6Z)-farnesyl diphosphate cyclizing]
Equation: (2Z,6Z)-farnesyl diphosphate = (+)-endo-beta-bergamotene + diphosphate
Left side:
- (2Z,6Z)-farnesyl diphosphate [2-cis,6-cis-farnesyl diphosphate(3−)]: CHEBI:60374; formula C15H25O7P2, charge -3; SMILES CC(C)=CCC/C(C)=C\CC/C(C)=C\COP(=O)([O-])OP(=O)([O-])[O-]
Right side:
- (+)-endo-beta-bergamotene [(+)-endo-β-bergamotene]: CHEBI:61678; formula C15H24, charge 0; SMILES C=C1CC[C@H]2C[C@@H]1[C@@]2(C)CCC=C(C)C
- diphosphate [diphosphate(3−)]: CHEBI:33019; formula HO7P2, charge -3; SMILES O=P([O-])([O-])OP(=O)([O-])O
Reaction SMILES (left to right): CC(C)=CCC/C(C)=C\CC/C(C)=C\COP(=O)([O-])OP(=O)([O-])[O-]>>C=C1CC[C@H]2C[C@@H]1[C@@]2(C)CCC=C(C)C.O=P([O-])([O-])OP(=O)([O-])O
Status: approved, chemically balanced.
Gene Ontology function: GO:0102061 endo-beta-bergamotene synthase activity
Cross-references: MetaCyc RXN-10483; KEGG R09609

Enzymes curated in Swiss-Prot (1 proteins, 1 organisms):
- Solanum habrochaites (Wild tomato) (Lycopersicon hirsutum): SBS, Santalene and bergamotene synthase, chloroplastic (B8XA41; experimental; PMID:19155349)

Literature: PMID:19155349
